RHEA:44904: sugar-terminal-phosphatase

Enzyme classification: EC 3.1.3.58, sugar-terminal-phosphatase; EC 3.1.3.9, glucose-6-phosphatase
Equation: alpha-D-glucose 6-phosphate + H2O = alpha-D-glucose + phosphate
Left side:
- alpha-D-glucose 6-phosphate [α-D-glucose 6-phosphate(2−)]: CHEBI:58225; formula C6H11O9P, charge -2; SMILES O=P([O-])([O-])OC[C@H]1O[C@H](O)[C@H](O)[C@@H](O)[C@@H]1O
- H2O [water]: CHEBI:15377; formula H2O, charge 0; SMILES O
Right side:
- alpha-D-glucose [α-D-glucose]: CHEBI:17925; formula C6H12O6, charge 0; SMILES OC[C@H]1O[C@H](O)[C@H](O)[C@@H](O)[C@@H]1O
- phosphate [hydrogenphosphate]: CHEBI:43474; formula HO4P, charge -2; SMILES O=P([O-])([O-])O
Reaction SMILES (left to right): O=P([O-])([O-])OC[C@H]1O[C@H](O)[C@H](O)[C@@H](O)[C@@H]1O.[H]O[H]>>OC[C@H]1O[C@H](O)[C@H](O)[C@@H](O)[C@@H]1O.O=P([O-])([O-])O
Status: approved, chemically balanced.
Gene Ontology function: GO:0004346 glucose-6-phosphatase activity
Cross-references: EcoCyc RXN-15312; MetaCyc RXN-15312; KEGG R01788
Specific form of: D-glucose 6-phosphate + H2O = D-glucose + phosphate (RHEA:16689)
